Automatic matches of the figure's words to Homo sapiens gene names (unchecked): SMAD4, SHH, SMO, SMAD6, SATB2, SUFU, TCF12, TWIST1, RUNX2

Caption: Factors contributing to variation in developmental processes include A) gene-gene interactions, B) gene-environment interactions, and C) developmental stochasticity. A) Gene-gene interactions are modeled by BMP signaling in osteogenesis. Proteins in red are negative regulators of the pathway; proteins in green are positive regulators. Heterozygous mutations in SMAD6, a negative regulator of the BMP pathway, may be buffered if they occur in isolation. However, if they occur in a “risk allele” background in which BMP levels are increased or a second negative regulator (e.g., TCF12) is decreased, disease phenotypes are observed. Image modeled after . B) Gene-environment interactions are modeled by ethanol (EtOH) influences on SHH signaling. EtOH may exacerbate mutations in CDO, a SHH co-receptor, by negatively interacting with SHH binding to its receptors. Image modeled after Kahn et al. 2016. C) Developmental stochasticity is modeled by Satb2-mediated variation in jaw size. Satb2 protein levels have a non-linear relationship with jaw size, where wild-type and homozygous mutant individuals exhibit little population variance in size (grey shaded rectangles). However, heterozygous mutants are highly variable in size, encompassing the range of variation between wild-type and mutant (purple shaded rectangles). This continuous morphological variation (upper panel) can be explained by discrete cellular variation (lower panel). Satb2+/− cells are predicted to generate Satb2 protein levels that are at or near the threshold for Satb2 activation. Those cells that meet or surpass the threshold will proliferate and differentiate into osteoblasts; those cells that fall below the threshold will undergo apoptosis. Thus, random variation in the degree of heterogeneity in cell fate between individuals can explain variation in jaw size. Dotted lines indicate threshold for protein activity.
Paper: Developmental processes regulate craniofacial variation in disease and evolution. Fjodor Merkuri, et al. Genesis. 2019 Jan;57(1):e23249-e23249. PMC6349473, Figure 2:
Pathway figure: Developmental processes regulate craniofacial variation in disease and evolution.
